dTDP-beta-L-evernitrose biosynthesis (MetaCyc pathway; reactions matched in BKMS-react)

1. dTDP-2,3,6-trideoxy-3-C-methyl-4-O-methyl-3-nitroso-beta-L-arabino-hexopyranose + dioxygen + reduced two electron carrier = dTDP-beta-L-evernitrose + H2O + oxidized electron carrier
   enzyme: no enzyme assigned
   note: natural substrates, generic
   ids: MetaCyc RXN-15231
2. S-adenosyl-L-methionine + dTDP-beta-L-4-epi-vancosamine = dTDP-beta-L-evernosamine + S-adenosyl-L-homocysteine + H+
   enzyme:  (EC 2.1.1)
   note: natural substrates
   ids: MetaCyc RXN-15232
3. dTDP-beta-L-evernosamine + NADPH + H+ + O2 = dTDP-N-hydroxy-beta-L-evernosamine + NADP+ + H2O
   enzyme: L-evernosamine nitrososynthase (EC 1.14.13.187); no enzyme assigned
   note: natural substrates
   ids: MetaCyc RXN-15228; BRENDA BR50925
4. dTDP-N-hydroxy-beta-L-evernosamine + NADPH + H+ + O2 = dTDP-2,3,6-trideoxy-3-C-methyl-4-O-methyl-3-nitroso-beta-L-arabino-hexopyranose + NADP+ + 2 H2O
   enzyme: no enzyme assigned; L-evernosamine nitrososynthase (EC 1.14.13.187)
   note: natural substrates
   ids: MetaCyc RXN-15229; BRENDA BR50926
Gene names in square brackets are Swiss-Prot proteins with that EC number.